Ionophores
organism not stated, Comparative Toxicogenomics Database, MeSH D007476

Effects on cell and tissue processes:
- [Diamide co-treated with Ionophores co-treated with Arachidonic Acid] affects positive regulation of stress-activated MAPK cascade, in B-Lymphocytes, Cell Line (PMID 11698504)
- [Hydrogen Peroxide co-treated with Ionophores co-treated with Arachidonic Acid] affects positive regulation of stress-activated MAPK cascade, in B-Lymphocytes, Cell Line (PMID 11698504)
- [sodium arsenite co-treated with Ionophores co-treated with Arachidonic Acid] affects positive regulation of stress-activated MAPK cascade, in B-Lymphocytes, Cell Line (PMID 11698504)
- [Sodium Chloride co-treated with Ionophores co-treated with Arachidonic Acid] affects positive regulation of stress-activated MAPK cascade, in B-Lymphocytes, Cell Line (PMID 11698504)
- [Sorbitol co-treated with Ionophores co-treated with Arachidonic Acid] affects positive regulation of stress-activated MAPK cascade, in B-Lymphocytes, Cell Line (PMID 11698504)
